Automatic matches of the figure's words to Homo sapiens gene names (unchecked): CCR1, EPHX2, AGTRAP, GABRR1, AGT, ZBTB16, RYR1, CYP1A1, SDS, VEGFB, APOH, BANP, TP53

Caption: Analyses of interactions among SHRSP-specific genes. Interactions among SHRSP-specific genes isolated when the rats were 3 and 6 weeks of age were analyzed using IPA. The 8 nodes on the left corresponded to SHRSP-specific genes isolated at 3 weeks of age, while the 11 nodes on the right corresponded to SHRSP-specific genes isolated at 6 weeks of age. Nodes colored light blue represented BP-regulating genes categorized into GO:0003013 (circulatory system process) by DAVID () and/or categorized into cardiovascular system development and function (development of cardiovascular system) by IPA () at 3 weeks of age, and nodes colored pink represented Huntington's disease-related genes categorized into hereditary disorder (Huntington's disease) at 6 weeks of age. SHRs, spontaneously hypertensive rats; SHRSP, stroke-prone SHRs; IPA, Ingenuity Pathway Analysis; BP, blood pressure.
Paper: Genetic analysis of genes causing hypertension and stroke in spontaneously hypertensive rats: Gene expression profiles in the kidneys. YUKO WATANABE, et al. Int J Mol Med. 2015 Sep;36(3):712-724. PMC4533772, F3
Pathway figure: Analyses of interactions among SHRSP-specific genes
